Activation of the Wnt/Beta-catenin signaling pathway maintains the BBB integrity
Blood–brain barrier disruption: a pervasive driver and mechanistic link between traumatic brain injury and Alzheimer's disease. Bryan Sun, et al. Transl Neurodegener. 2025;14(NA). PMC11938631, F5

Activation of the Wnt/β-catenin signaling pathway maintains the BBB integrity. The presence of Wnt ligand or β-catenin activates the Wnt/β-catenin signaling pathway, regulating target gene expression. This activation upregulates Mfsd2a and downregulates Cav-1, thereby reducing endothelial transcytosis. It also increases the expression of junction proteins, strengthening tight junctions. Together, the reduction in transcytosis and the enhancement of tight junctions collectively maintain BBB integrity. In the disease state, the Wnt/β-catenin signaling pathway is compromised, resulting in weakened tight junctions, increased endothelial transcytosis, and subsequent BBB breakdown. Created with BioRender.com

Candidate Homo sapiens genes, from OCR of the figure and alias matching: MFSD2A, CAV1, CTNNB1, APC
